EC 3.4.17.2: carboxypeptidase B (BRENDA) (part 2 of 2)
Reaction: preferential release of a C-terminal lysine or arginine amino acid

Wang, P.; Li, G.; Kain, W. Characterization and cDNA cloning of midgut carboxypeptidases from Trichoplusia ni (2004), Insect Biochem. Mol. Biol., 34, 831-843.
Organisms: Trichoplusia ni
Inhibitors (-): Phenanthroline; potato carboxypeptidase inhibitor
Source tissue: larva; midgut (larval)
Post-translational modification: proteolytic modification (the enzyme is produced as secreted pro-enzyme)
pH optimum: 8-8.5
Cloning: DNA and amino acid sequence determination and analysis of midgut carboxypeptidase B

Bayes, A.; de la Vega, M.R.; Vendrell, J.; Aviles, F.X.; Jongsma, M.A.; Beekwilder, J. Response of the digestive system of Helicoverpa zea to ingestion of potato carboxypeptidase inhibitor and characterization of an uninhibited carboxypeptidase B (2006), Insect Biochem. Mol. Biol., 36, 654-664.
Organisms: Helicoverpa zea
Protein: CPB (Q3T905) (pest insect)
Natural substrates and products: the enzyme is involved in digestion processes in the gut supplying free amino acid for developing larvae
Substrates and products: the enzyme is highly specific for excising C-terminal Lys from peptides and protein substrates
Inhibitors (-): no or poor inhibition of the enzyme by potato carboxypeptidase inhibitor, dependent on the pH, in contrast to other carboxypeptidases in the gut
Source tissue: gut
Cloning: DNA and amino acid sequence determination and analysis, expression of the zymogen in Pichia pastoris
Purification: from gut by affinity chromatography
Names used: CPB

Lavazec, C.; Bonnet, S.; Thiery, I.; Boisson, B.; Bourgouin, C. cpbAg1 encodes an active carboxypeptidase B expressed in the midgut of Anopheles gambiae (2005), Insect Mol. Biol., 14, 163-174.
Organisms: Anopheles gambiae
Protein: gene cpbAg1
Metals and ions: Zn2+ (zinc-carboxypeptidase)
Activators (+): the enzyme expression in the midgut is affected by ingestion of Plasmodium falciparum
Inhibitors (-): the enzyme is down-regulates upon feeding, the enzyme expression in the midgut is affected by ingestion of Plasmodium falciparum
Source tissue: midgut (mainly)
Post-translational modification: proteolytic modification (the enzyme contains a propeptide and a signal peptide)
Names used: CPBAg1

Arolas, J.L.; Lorenzo, J.; Rovira, A.; Castella, J.; Aviles, F.X.; Sommerhoff, C.P. A carboxypeptidase inhibitor from the tick Rhipicephalus bursa: isolation, cDNA cloning, recombinant expression, and characterization (2005), J. Biol. Chem., 280, 3441-3448.
Organisms: Homo sapiens
Substrates and products: N-(4-methoxyphenylazoformyl)-Arg-OH + H2O -> ?
Inhibitors (-): potato carboxypeptidase inhibitor (recombinant protein); tick carboxypeptidase inhibitor (TCI, from the ixodid tick Rhipicephalus bursa, recombinant expression in Escherichia coli, DNA and amino acid sequence determination and analysis, binding structure and inhibition mechanism, overview)
Ki: 0.0000013 mM for tick carboxypeptidase inhibitor (pH 7.4, 23°C); 0.0000018 mM for potato carboxypeptidase inhibitor (pH 7.4, 23°C)
pH optimum: 7.4 (assay at)
Temperature optimum: 23 °C (assay at)
Names used: CPB

Arolas, J.L.; Popowicz, G.M.; Lorenzo, J.; Sommerhoff, C.P.; Huber, R.; Aviles, F.X.; Holak, T.A. The three-dimensional structures of tick carboxypeptidase inhibitor in complex with A/B carboxypeptidases reveal a novel double-headed binding mode (2005), J. Mol. Biol., 350, 489-498.
Organisms: Homo sapiens
Protein: CPB1 (P15086)
Inhibitors (-): tick carboxypeptidase inhibitor (TCI, from Rhipicephalus bursa, recombinantly expressd in Escherichia coli strain BL21(DE3) periplasm and purification by cation exchange and adsorption chromatography, binding structure at the active site, overview)
Source tissue: pancreas
Post-translational modification: proteolytic modification (cleavage and activation of the recombinant zymogen by trypsin)
Crystal structure: recombinant enzyme in complex with tick carboxypeptidase inhibitor, sitting drop vapour diffusion method, mixing of equal volumes of protein and reservoir solutions, the latter containing 0.1 M bis-Tris. pH 5.5, 0.2 M lithium sulfate monohydrate, and 25% w/v PEG 3350, a few weeks at 20°C, X-ray diffraction structure determination and analysis at 2.0 A resolution
Cloning: recombinant expression of the zymogen in Pichia pastoris straim KM71
Application: drug development (the enzyme is a target for design of active site inhibitors based on the structure of tick carboxypeptidase inhibitor, a potential antithrombolytic drug)
Names used: B carboxypeptidase; CPB

Borgstroem, A.; Regner, S. Active carboxypeptidase B is present in free form in serum from patients with acute pancreatitis (2005), Pancreatology, 5, 530-536.
Organisms: Homo sapiens
Natural substrates and products: active carboxypeptidase B is present in free form in serum from patients with acute pancreatitis
Source tissue: serum (from patients with acute pancreatitis)
Post-translational modification: proteolytic modification (zymogen activation by trypsin cleaving the activation peptide off the proenzyme at room temperature and pH 8.2)
Molecular weight: analysis of active enzyme and inactive proenzyme by gel filtration
Purification: native proenzyme from pancreatic juice, separation of active enzyme and inactive proenzyme by gel filtration
Names used: aCAP

Higuchi, T.; Nakamura, T.; Kakutani, H.; Ishii, H. Thrombomodulin suppresses invasiveness of HT1080 tumor cells by reducing plasminogen activation on the cell surface through activation of thrombin-activatable fibrinolysis inhibitor (2009), Biol. Pharm. Bull., 32, 179-185.
Organisms: Homo sapiens
Substrates and products: Hippuryl-L-Arg + H2O -> Hippuric acid + L-Arg
Activators (+): thrombin; Thrombomodulin (HT1080 cells mediate activation of TAFI in plasma in the presence of soluble-type thrombomodulin through cell-dependent prothrombin activation. HT1080 cells stably expressing thrombomodulin mediate plasma TAFI activation without added soluble thrombomodulin)
Function: physiological function (thrombomodulin suppresses pericellular fibrinolysis and plasma-induced tumor cell invasion, which is mediated by plasma TAFI activation)
Source tissue: HT-1080 cell; plasma
Molecular weight: 35000 Da (SDS-PAGE, activated form); 58000 Da (SDS-PAGE)
pH optimum: 7.5 (assay at)
Temperature optimum: 25 °C (assay at)
Purification: purified by chromatography on Q-Sepharose Fast Flow, Heparin-Sepharose CL-6B, Sephacryl S-300, and plasminogen-Sepharose columns
Names used: carboxypeptidase B; TAFI (possesses carboxypeptidase B-like activity); thrombin-activatable fibrinolysis inhibitor (possesses carboxypeptidase B-like activity)

Luo, X.; Bathgate, R.A.; Zhang, W.J.; Liu, Y.L.; Shao, X.X.; Wade, J.D.; Guo, Z.Y. Design and recombinant expression of insulin-like peptide 5 precursors and the preparation of mature human INSL5 (2010), Amino Acids, 39, 1343-1352.
Organisms: Homo sapiens
Substrates and products: insulin-like peptide 5 precursor + H2O -> ?
Source tissue: pancreas
Temperature optimum: 30 °C (assay at)
Names used: carboxypeptidase B

Sharif, S.A.; Du, X.; Myles, T.; Song, J.J.; Price, E.; Lee, D.M.; Goodman, S.B.; Nagashima, M.; Morser, J.; Robinson, W.H.; Leung, L.L. Thrombin-activatable carboxypeptidase B cleavage of osteopontin regulates neutrophil survival and synoviocyte binding in rheumatoid arthritis (2009), Arthritis Rheum., 60, 2902-2912.
Organisms: Homo sapiens
Natural substrates and products: OPN-R + H2O -> OPN-L + ? (osteopontin (OPN) gets activated by thrombin resulting in OPN-R. OPN-R is subsequently inactivated by CPB generating OPN-L)
Activators (+): thrombin
Inhibitors (-): antithrombomodulin antibody
Function: physiological function (thrombin-activatable CPB plays a central homeostatic role in rheumatoid arthritis by regulating neutrophil viability and reducing synoviocyte adhesion)
Source tissue: synoviocyte (fibroblast-like synoviocytes)
Molecular weight: 65000 Da (Western blot analysis)
Names used: PcpB; thrombin-activatable fibrinolysis inhibitor; thrombin-activatable procarboxypeptidase B

Fernandez, D.; Pallares, I.; Vendrell, J.; Aviles, F.X. Progress in metallocarboxypeptidases and their small molecular weight inhibitors (2010), Biochimie, 92, 484-500.
Organisms: Sus scrofa
Protein: CPB1 (P09955)
Inhibitors (-): (R)-2-(3-guanidinophenyl)-3-mercaptopropanoic acid; (R)-2-guanidino-3-mercaptopropanoic acid; (S)-2-(2-((S)-1-carboxy-2-(1H-imidazol-5-yl)ethylamino)ethylamino)-5-guanidinopentanoic acid (IC50: 17 microgram/ml); (S)-5-amino-2-((1-propyl-1H-imidazol-4-yl)methyl)pentanoic acid; 2-(2-chloro-5-guanidinophenyl)-3-mercaptopropanoic acid; 2-(2-guanidinoethylthio)succinic acid; 2-(3-guanidinophenyl)-3-mercaptopropanoic acid; 2-(4-(furan-2-ylmethyl)-5-(4-hydroxyphenyl)-4H-1,2,4-triazol-3-ylthio)-1-(thiophen-2-yl)ethanone; 2-benzyl-3-mercaptopropanoic acid; 5-guanidino-2-(mercaptomethyl)pentanoic acid; benzamidine; N-(3-chlorophenyl)-4-((5-(3-methoxybenzylthio)-1,3,4-oxadiazol-2-yl)methyl)thiazol-2-amine; N-[[di(propan-2-yl)amino]-[3-(4-methoxyphenyl)-2-trimethylsilyloxiran-2-yl]phosphinothioyl]-N-propan-2-ylpropan-2-amine
Ki: 0.00000042 mM for 5-guanidino-2-(mercaptomethyl)pentanoic acid; 0.000002 mM for 2-(3-guanidinophenyl)-3-mercaptopropanoic acid; 0.000007 mM for 2-(2-chloro-5-guanidinophenyl)-3-mercaptopropanoic acid; 0.000034 mM for 2-(2-guanidinoethylthio)succinic acid; 0.000206 mM for (S)-5-amino-2-((1-propyl-1H-imidazol-4-yl)methyl)pentanoic acid; 0.0012 mM for N-(3-chlorophenyl)-4-((5-(3-methoxybenzylthio)-1,3,4-oxadiazol-2-yl)methyl)thiazol-2-amine; 0.003 mM for N-[[di(propan-2-yl)amino]-[3-(4-methoxyphenyl)-2-trimethylsilyloxiran-2-yl]phosphinothioyl]-N-propan-2-ylpropan-2-amine; 0.004 mM for 2-(2-guanidinoethylthio)succinic acid; 0.163 mM for 2-benzyl-3-mercaptopropanoic acid; 5 mM for benzamidine
IC50: 0.000002 mM for (R)-2-(3-guanidinophenyl)-3-mercaptopropanoic acid; 0.000024 mM for 2-(4-(furan-2-ylmethyl)-5-(4-hydroxyphenyl)-4H-1,2,4-triazol-3-ylthio)-1-(thiophen-2-yl)ethanone; 0.0023 mM for (R)-2-guanidino-3-mercaptopropanoic acid
Source tissue: pancreas
Names used: carboxypeptidase B

Fernandez, D.; Torres, E.; Aviles, F.X.; Ortuno, R.M.; Vendrell, J. Cyclobutane-containing peptides: evaluation as novel metallocarboxypeptidase inhibitors and modelling of their mode of action (2009), Bioorg. Med. Chem., 17, 3824-3828.
Organisms: Homo sapiens
Substrates and products: N-(4-methoxyphenylazoformyl)-Arg + H2O -> ?; N-(4-methoxyphenylazoformyl)-Phe + H2O -> ?
Inhibitors (-): methyl (1R,2S)-2-([[(1R,2S)-2-[[(benzyloxy)carbonyl]amino]cyclobutyl]carbonyl]amino)cyclobutanecarboxylate; methyl (1S,2R)-2-([[(1S,2R)-2-[[(benzyloxy)carbonyl]amino]cyclobutyl]carbonyl]amino)cyclobutanecarboxylate; methyl 5-([[(1S,2R)-2-[[(benzyloxy)carbonyl]amino]cyclobutyl]carbonyl]amino)pentanoate; methyl N-[[(1R,2S)-2-([N-[(benzyloxy)carbonyl]-beta-alanyl]amino)cyclobutyl]carbonyl]-beta-alaninate; methyl N-[[(1R,2S)-2-[[(benzyloxy)carbonyl]amino]cyclobutyl]carbonyl]-beta-alaninate; methyl N-[[(1R,2S)-2-[[(benzyloxy)carbonyl]amino]cyclobutyl]carbonyl]glycinate; N-[[(1R,2S)-2-[[(benzyloxy)carbonyl]amino]cyclobutyl]carbonyl]-beta-alaninate
Ki: 0.043 mM for N-[[(1R,2S)-2-[[(benzyloxy)carbonyl]amino]cyclobutyl]carbonyl]-beta-alaninate (pH 7.5, 22°C); 0.07 mM for methyl (1S,2R)-2-([[(1S,2R)-2-[[(benzyloxy)carbonyl]amino]cyclobutyl]carbonyl]amino)cyclobutanecarboxylate (pH 7.5, 22°C); 0.165 mM for methyl N-[[(1R,2S)-2-([N-[(benzyloxy)carbonyl]-beta-alanyl]amino)cyclobutyl]carbonyl]-beta-alaninate (pH 7.5, 22°C); 0.275 mM for methyl (1R,2S)-2-([[(1R,2S)-2-[[(benzyloxy)carbonyl]amino]cyclobutyl]carbonyl]amino)cyclobutanecarboxylate (pH 7.5, 22°C); 0.4 mM for methyl N-[[(1R,2S)-2-[[(benzyloxy)carbonyl]amino]cyclobutyl]carbonyl]-beta-alaninate (pH 7.5, 22°C); 0.41 mM for methyl 5-([[(1S,2R)-2-[[(benzyloxy)carbonyl]amino]cyclobutyl]carbonyl]amino)pentanoate (pH 7.5, 22°C); 0.5 mM for methyl N-[[(1R,2S)-2-[[(benzyloxy)carbonyl]amino]cyclobutyl]carbonyl]glycinate (pH 7.5, 22°C)
pH optimum: 7.5 (assay at)
Cloning: recombinantly expressed
Names used: carboxypeptidase B

Jiang, L.P.; Zou, C.; Yuan, X.; Luo, W.; Wen, Y.; Chen, Y. N-terminal modification increases the stability of the recombinant human endostatin in vitro (2009), Biotechnol. Appl. Biochem., 54, 113-120.
Organisms: Homo sapiens
Substrates and products: endostar + H2O -> ? (endostar is a derivative of human endostatin that is modified with an additional metal-chelating sequence at the N-terminus. A mixture of carboxypeptidase A and carboxypeptidase B is applied to catalyse the hydrolysis of the C-terminus of apo and holo endostar)
Source tissue: pancreas
pH optimum: 7.4 (assay at)
Temperature optimum: 37 °C (assay at)
Names used: CPB

Son, Y.J.; Kim, C.K.; Kim, Y.B.; Kweon, D.H.; Park, Y.C.; Seo, J.H. Effects of citraconylation on enzymatic modification of human proinsulin using trypsin and carboxypeptidase B (2009), Biotechnol. Prog., 25, 1064-1070.
Organisms: Sus scrofa
Natural substrates and products: human proinsulin + H2O -> ? (enzymatic modification of human proinsulin using trypsin and carboxypeptidase B generally causes high accumulation of insulin derivatives, leading to more complicated purification processes. A simple method including citraconylation and decitraconylation in the enzymatic modification process is developed for the reduction of a major derivative, des-threonine human insulin)
Source tissue: pancreas
pH optimum: 8.5 (assay at)
Temperature optimum: 15 °C (assay at)
Names used: carboxypeptidase B

Fernandez, D.; Aviles, F.X.; Vendrell, J. A new type of five-membered heterocyclic inhibitors of basic metallocarboxypeptidases (2009), Eur. J. Med. Chem., 44, 3266-3271.
Organisms: Helicoverpa zea, Homo sapiens
Substrates and products: N-(4-methoxyphenylazoformyl)-Arg + H2O -> ? [Homo sapiens, Helicoverpa zea]
Inhibitors (-): 1-(4-chlorophenyl)-2-(5-(2-hydroxyphenyl)-1,3,4-oxadiazol-2-ylthio)ethanone [Helicoverpa zea, Homo sapiens]; 2-(6,9-dimethyl-5H-[1,2,4]triazino[5,6-b]indol-3-ylthio)-1-(4-fluorophenyl)ethanone [Helicoverpa zea]; 4-(5-(2-chlorobenzylthio)-1,3,4-oxadiazol-2-yl)-N-(thiophen-2-ylmethyl)benzensulfonamide [Helicoverpa zea]; DL-benzylsuccinic acid [Helicoverpa zea, Homo sapiens]; DL-guanidinoethylmercaptosuccinic acid [Homo sapiens]; isopropyl 2-(4-benzyl-5-(2-methoxyphenyl)-4H-1,2,4-triazol-3-ylthio)acetate [Helicoverpa zea, Homo sapiens]; methyl 2-(4-benzyl-5-(2-hydroxyphenyl)-4H-1,2,4-triazol-3-ylthio)acetate [Helicoverpa zea, Homo sapiens]; N-(3-chlorophenyl)-4-((5-((3-methoxybenzyl)thio)-1,3,4-oxadiazol-2-yl)methyl)thiazol-2-amine [Helicoverpa zea, Homo sapiens]; N-benzyl-N-(4-phenylthiazol-2-yl)cyclopropanecarboxamide [Helicoverpa zea, Homo sapiens]
Ki: 0.001 mM for 1-(4-chlorophenyl)-2-(5-(2-hydroxyphenyl)-1,3,4-oxadiazol-2-ylthio)ethanone (pH 7.5) [Helicoverpa zea]; 0.0011 mM for DL-guanidinoethylmercaptosuccinic acid (pH 7.5) [Homo sapiens]; 0.0012 mM for N-benzyl-N-(4-phenylthiazol-2-yl)cyclopropanecarboxamide (pH 7.5) [Helicoverpa zea]; 0.0012 mM for N-(3-chlorophenyl)-4-((5-((3-methoxybenzyl)thio)-1,3,4-oxadiazol-2-yl)methyl)thiazol-2-amine (pH 7.5) [Homo sapiens]; 0.0014 mM for 4-(5-(2-chlorobenzylthio)-1,3,4-oxadiazol-2-yl)-N-(thiophen-2-ylmethyl)benzensulfonamide (pH 7.5) [Helicoverpa zea]; 0.0036 mM for N-(3-chlorophenyl)-4-((5-((3-methoxybenzyl)thio)-1,3,4-oxadiazol-2-yl)methyl)thiazol-2-amine (pH 7.5) [Helicoverpa zea]; 0.0045 mM for N-benzyl-N-(4-phenylthiazol-2-yl)cyclopropanecarboxamide (pH 7.5) [Homo sapiens]; 0.0049 mM for methyl 2-(4-benzyl-5-(2-hydroxyphenyl)-4H-1,2,4-triazol-3-ylthio)acetate (pH 7.5) [Homo sapiens]; 0.0074 mM for isopropyl 2-(4-benzyl-5-(2-methoxyphenyl)-4H-1,2,4-triazol-3-ylthio)acetate (pH 7.5) [Homo sapiens]; 0.0075 mM for 1-(4-chlorophenyl)-2-(5-(2-hydroxyphenyl)-1,3,4-oxadiazol-2-ylthio)ethanone (pH 7.5) [Homo sapiens]; 0.009 mM for 2-(6,9-dimethyl-5H-[1,2,4]triazino[5,6-b]indol-3-ylthio)-1-(4-fluorophenyl)ethanone (pH 7.5) [Helicoverpa zea]; 0.01 mM for DL-benzylsuccinic acid (pH 7.5) [Homo sapiens]; 0.0119 mM for DL-benzylsuccinic acid (pH 7.5) [Helicoverpa zea]; 0.0361 mM for isopropyl 2-(4-benzyl-5-(2-methoxyphenyl)-4H-1,2,4-triazol-3-ylthio)acetate (pH 7.5) [Helicoverpa zea]; 0.0416 mM for methyl 2-(4-benzyl-5-(2-hydroxyphenyl)-4H-1,2,4-triazol-3-ylthio)acetate (pH 7.5) [Helicoverpa zea]
KM: 0.06 mM for N-(4-methoxyphenylazoformyl)-Arg [Homo sapiens, Helicoverpa zea]
pH optimum: 7.5 (assay at) [Homo sapiens, Helicoverpa zea]
Temperature optimum: assay at room temperature [Homo sapiens, Helicoverpa zea]
Names used: carboxypeptidase B [Homo sapiens, Helicoverpa zea]; CPB [Homo sapiens]; HzCPB [Helicoverpa zea]

Luo, X.; Bathgate, R.A.; Liu, Y.L.; Shao, X.X.; Wade, J.D.; Guo, Z.Y. Recombinant expression of an insulin-like peptide 3 (INSL3) precursor and its enzymatic conversion to mature human INSL3 (2009), FEBS J., 276, 5203-5211.
Organisms: Sus scrofa
Substrates and products: human insulin-like peptide 3 + H2O -> ? (the single-chain precursor of INSL3 is converted to the double-chain mature human INSL3 by endoproteinase Lys-C and carboxypeptidase B treatment. Carboxypeptidase B is added (emzyme/peptide mass ratio 1 : 30) to remove the additional lysine residue at the C-terminus of B-chain)
Source tissue: pancreas
pH optimum: 8.3 (assay at)
Temperature optimum: 27 °C (assay at)
Names used: carboxypeptidase B

Chatterjee, S.; Ehrenshaft, M.; Bhattacharjee, S.; Deterding, L.; Bonini, M.; Corbett, J.; Kadiiska, M.; Tomer, K.; Mason, R. Immuno-spin trapping of a post-translational carboxypeptidase B1 radical formed by a dual role of xanthine oxidase and endothelial nitric oxide synthase in acute septic mice (2009), Free Radic. Biol. Med., 46, 454-461.
Organisms: Mus musculus
Activators (+): allopurinol (addition of allopurinol alone and allopurinol plus 5,5-dimethyl-1-pyrroline N-oxide results in increased CPB1 activity)
Inhibitors (-): lipopolysaccharide (lipopolysaccharide treatment significantly decreases carboxypeptidase B activity. Administration of 5,5-dimethyl-1-pyrroline N-oxide to LPS-treated mice alleviates this loss of enzyme activity)
Function: metabolism (nitrone spin-trap 5,5-dimethyl-1-pyrroline N-oxide (DMPO) and a combination of immuno-spin trapping and mass spectrometry is used to identify in vivo products of radical reactions in mice. Dose-dependent production of 5,5-dimethyl-1-pyrroline N-oxide-CPB1 adducts are detected in the spleens of mice treated with lipopolysaccharide and also under normal physiological conditions. Treatments with inhibitors and experiments with knock-out mice indicate that xanthine oxidase and endothelial nitric oxide synthase are important sources of the reactive species that lead to CPB1 adduct formation)
Source tissue: spleen
Post-translational modification: nitrosylation (a post-translational DMPO-nitrone adduct formed with CPB1 in mice treated with a single bolus dose of lipopolysaccharide is detected)
Names used: Carboxypeptidase B1

Rider, S.A.; Davies, S.J.; Jha, A.N.; Clough, R.; Sweetman, J.W. Bioavailability of co-supplemented organic and inorganic zinc and selenium sources in a white fishmeal-based rainbow trout (Oncorhynchus mykiss) diet (2010), J. Anim. Physiol. Anim. Nutr. (Berl.), 94, 99-110.
Organisms: Oncorhynchus mykiss
Substrates and products: Hippuryl-L-Arg + H2O -> Hippuric acid + L-Arg
Function: physiological function (carboxypeptidase B activity is not affected by Zn supplementation)
Source tissue: pyloric cecum
pH optimum: 7.65 (assay at)
Temperature optimum: 25 °C (assay at)
Names used: Cbp

Chatterjee, S.; Lardinois, O.; Bonini, M.G.; Bhattacharjee, S.; Stadler, K.; Corbett, J.; Deterding, L.J.; Tomer, K.B.; Kadiiska, M.; Mason, R.P. Site-specific carboxypeptidase B1 tyrosine nitration and pathophysiological implications following its physical association with nitric oxide synthase-3 in experimental sepsis (2009), J. Immunol., 183, 4055-4066.
Organisms: Mus musculus, Sus scrofa
Substrates and products: Hippuryl-L-Arg + H2O -> Hippuric acid + L-Arg [Mus musculus, Sus scrofa]
Localisation: cytosol (confocal microscopy results indicate that levels of both CPB1 and nitric oxide synthase-3 are high in the septic spleen and that CPB1 colocalizes with nitric oxide synthase-3 in the sinus-lining cells of the red pulp. LPS treatment results in the translocation of nitric oxide synthase-3 to the cytosol and colocalization with CPB1) [Mus musculus]
Source tissue: spleen (confocal microscopy results indicate that levels of both CPB1 and nitric oxide synthase-3 are high in the septic spleen and that CPB1 colocalizes with nitric oxide synthase-3 in the sinus-lining cells of the red pulp. LPS treatment results in the translocation of nitric oxide synthase-3 to the cytosol and colocalization with CPB1) [Mus musculus]
Post-translational modification: nitrosylation (LPS-induced septic shock produces tyrosine nitration in vivo which is due to the formation of peroxynitrite and is mediated by xanthine oxidase and nitric oxide synthase-3. Nitrosylation leads to the inactivation of the enzyme) [Mus musculus]; nitrosylation (peroxynitrite-dependent tyrosine nitration leading to inactivation of the enzyme. At least 11 peptides with five sites of nitration on tyrosine residues are identified. These include Tyr92, Tyr210, Tyr277, Tyr248, and Tyr198. Of these, Tyr248 and Tyr198 are located in the catalytic site of CPB) [Sus scrofa]
Subunits: dimer (2 * 35000, SDS-PAGE, dimer formation as a result of dityrosine crosslinks) [Sus scrofa]
Molecular weight: 32000 Da (Western blot analysis, investigation of peroxynitrite-induced chemical nitrosylation of CPB) [Sus scrofa]; 35000 Da (Western blot analysis, investigation of peroxynitrite-induced chemical nitrosylation of CPB) [Sus scrofa]; 47000 Da (Western Blot analysis, nitrosylated CPB1) [Mus musculus]; 70000 Da (Western blot analysis, investigation of peroxynitrite-induced chemical nitrosylation of CPB, dimer formation, band immunoreactive to an antibody specific to 3-nitrotyrosine) [Sus scrofa]
pH optimum: 7.65 (assay at) [Mus musculus, Sus scrofa]
Temperature optimum: 25 °C (assay at) [Mus musculus, Sus scrofa]
Names used: carboxypeptidase B [Sus scrofa]; Carboxypeptidase B1 [Mus musculus]; CPB [Sus scrofa]; CPB1 [Mus musculus]

Toth, S.I.; Smith, L.A.; Ahmed, S.A. Extreme sensitivity of botulinum neurotoxin domains towards mild agitation (2009), J. Pharm. Sci., 98, 3302-3311.
Organisms: Sus scrofa
Protein: CPB1 (P09955)
Function: physiological function (in contrast to botulinum neurotoxin carboxypeptidase is not affected by mechanical stirring)
Names used: carboxypeptidase B

Lepus, C.; Song, J.; Wang, Q.; Wagner, C.; Lindstrom, T.; Chu, C.; Sokolove, J.; Leung, L.; Robinson, W. Carboxypeptidase B serves as a protective mediator in osteoarthritis (2014), Arthritis Rheum., 66, 101-106.
Organisms: Homo sapiens, Mus musculus
Function: malfunction (Cpb2 knockout mice develop greater cartilage damage than wild-type mice and have a greater number of osteophytes and degree of synovitis) [Mus musculus, Homo sapiens]
Expression: up-regulated (in synovial fluids from osteoarthritis patients CPB expression is up-regulated) [Homo sapiens]
Source tissue: synovial tissue (in synovial fluids from osteoarthritis patients, high levels of proCPB are associated with high levels of proinflammatory cytokines and complement components, and levels of proCPB correlated positively with those of membrane attack complex (MAC)) [Homo sapiens]
Names used: carboxypeptidase B [Mus musculus, Homo sapiens]; CPB [Mus musculus, Homo sapiens]

Raz, A.; Dinparast Djadid, N.; Zakeri, S. Molecular characterization of the carboxypeptidase B1 of Anopheles stephensi and its evaluation as a target for transmission-blocking vaccines (2013), Infect. Immun., 81, 2206-2216.
Organisms: Anopheles stephensi
Protein: cpbAs1 (F1ALX3)
Substrates and products: hippuryl-L-Arg -> hippuric acid + L-Arg; hippuryl-L-Lys -> hippuric acid + L-Lys
Inhibitors (-): 1,10-phenanthroline; 2-Guanidinoethylmercaptosuccinic acid
KM: 2.22 mM for hippuryl-L-Arg (pH 8, 37°C)
kcat/KM: 5488 mM-1 s-1 for hippuryl-L-Arg (pH 8, 37°C)
Specific activity: 2757 µmol/min/mg (substrate: hippuryl-L-Lys, pH 8, 37°C); 15200 µmol/min/mg (substrate: hippuryl-L-Arg, pH 8, 37°C)
Function: malfunction (anti-CPBAs1 directed antibodies can significantly reduce the mosquito infection rate in the test group compared with the control group)
Expression: down-regulated (decreased expression after blood-feeding in the non-infected group); up-regulated (expression level is increased after ingestion of the mature gametocytes of Plasmodium falciparum)
Molecular weight: 48100 Da (calculated from cDNA)
pH range: 8 (assay at)
Temperature optimum: 37 °C (assay at)
Cloning: expressed in Escherichia coli as a His-tagged fusion protein
Purification: using Ni-NTA chromatography
Application: medicine (cpbAs1 can be introduced as a transmission-blocking vaccine candidate in regions where Anopheles stephensi is the main malaria vector)
Names used: Carboxypeptidase B1; cpbAs1

Ktari, N.; Ben Khaled, H.; Lassoued, I.; Ghorbel, S.; Nasri, M. Isolation and characteristics of carboxypeptidase B from zebra blenny (Salaria basilisca) viscera (2014), J. Aquatic Food Product Technol., 23, 208-220.
Organisms: Salaria basilisca
Substrates and products: Hippuryl-L-Arg + H2O -> Hippuric acid + L-Arg
Metals and ions: Co2+ (activates enzyme); Zn2+ (activates enzyme)
Inhibitors (-): Cu2+ (inhibits activity); EDTA; Hg2+ (inhibits activity); Mn2+ (inhibits activity)
KM: 0.32 mM for hippuryl-L-Arg (pH 8, 60°C)
kcat: 36.23 s-1 for hippuryl-L-Arg (pH 8, 60°C)
Molecular weight: 34500 Da (SDS-PAGE)
pH optimum: 8
Temperature optimum: 60 °C
pH stability: 5 (the enzyme is unstable below pH 5)
Thermal stability: 50 °C (the enzyme is unstable above 50°C)
Purification: using ammonium sulfate precipitation and gel filtration
Names used: carboxypeptidase B

Yoshimoto, N.; Itoh, T.; Inaba, Y.; Ishii, H.; Yamamoto, K. Structural basis for inhibition of carboxypeptidase B by selenium-containing inhibitor: selenium coordinates to zinc in enzyme (2013), J. Med. Chem., 56, 7527-7535.
Organisms: Sus scrofa
Protein: CPB1 (P09955)
Inhibitors (-): (2S)-7-amino-2-[(hydroxy[(1R)-2-methyl-1-[(3-phenylpropanoyl)amino]propyl]phosphoryl)methyl]heptanoic acid; 3-(6-amino-5-chloropyridin-3-yl)-2-(selanylmethyl)propanoic acid; 7-amino-2-(selanylmethyl)heptanoic acid; 7-amino-2-(sulfanylmethyl)heptanoic acid; 7-amino-2-[(propanoylselanyl)methyl]heptanoic acid
IC50: 0.000000025 mM for 3-(6-amino-5-chloropyridin-3-yl)-2-(selanylmethyl)propanoic acid (pH and temperature not specified in the publication); 0.0000011 mM for 7-amino-2-[(propanoylselanyl)methyl]heptanoic acid (pH and temperature not specified in the publication); 0.000002 mM for 7-amino-2-(selanylmethyl)heptanoic acid (pH and temperature not specified in the publication); 0.0000055 mM for (2S)-7-amino-2-[(hydroxy[(1R)-2-methyl-1-[(3-phenylpropanoyl)amino]propyl]phosphoryl)methyl]heptanoic acid (pH and temperature not specified in the publication); 0.000034 mM for 7-amino-2-(sulfanylmethyl)heptanoic acid (pH and temperature not specified in the publication)
Crystal structure: crystal structures of selenium-, sulfur-, and phosphinic acid containing inhibitors bound to porcine pancreatic carboxypeptidase B are determined at 1.7, 2.15 and 1.9 A, respectively
Purification: using affinity chromatography and gel filtration
Names used: carboxypeptidase B; ppCPB

Kovacs, A.; Szabo, L.; Longstaff, C.; Tenekedjiev, K.; Machovich, R.; Kolev, K. Ambivalent roles of carboxypeptidase B in the lytic susceptibility of fibrin (2014), Thromb. Res., 133, 80-87.
Organisms: Sus scrofa
Natural substrates and products: Fibrin + H2O -> ? (CPB activity generates fine-mesh fibrin which is more difficult to lyse by tPA)
Function: metabolism (CPB activity generates fine-mesh fibrin which is more difficult to lyse by tPA but conversely, CPB and plasmin together can stimulate fibrinolysis)
pH optimum: 7.4 (assay at)
Temperature optimum: 37 °C (assay at)
Names used: carboxypeptidase B

Akparov, V.; Sokolenko, N.; Timofeev, V.; Kuranova, I. Structure of the complex of carboxypeptidase B and N-sulfamoyl-L-arginine (2015), Acta Crystallogr. Sect. F, 71, 1335-1340 .
Organisms: Sus scrofa
Protein: CPB1 (P09955)
Source tissue: pancreas
Crystal structure: crystals of the complex of carboxypeptidase B and N-sulfamoyl-L-arginine are grown in a capillary in microgravity using the counter-diffusion technique. Crystals are grown in a form belonging to the same space group, P4(1)2(1)2, as the uncomplexed enzyme. X-ray data are collected to a resolution of 1.25 A

Kim, D.G.; Kim, H.J.; Kim, H.J. Effects of carboxypeptidase B treatment and elevated temperature on recombinant monoclonal antibody charge variants in cation-exchange chromatography analysis (2016), Arch. Pharm. Res., 39, 1472-1481 .
Organisms: Rattus norvegicus
Application: analysis (carboxypeptidase B treatment of recombinant monoclonal antibodies indicates that C-terminal lysine variants are present mainly among the basic species but also to some extent among the acidic species)
Names used: CPB

Akparov, V.; Timofeev, V.; Maghsoudi, N.; Kuranova, I. Three-dimensional structure of porcine pancreatic carboxypeptidase B with an acetate ion and two zinc atoms in the active site (2017), Crystallogr. Rep., 62, 249-253 .
Organisms: Sus scrofa
Protein: CPB1 (P09955)
Source tissue: pancreas
Crystal structure: crystals of porcine pancreatic carboxypeptidase B are grown by the capillary counter-diffusion method in the presence of polyethylene glycol and zinc acetate. The three-dimensional structure of carboxypeptidase B is determined at 1.40 A resolution. The structure contains five zinc atoms, two of which are present in the active site of the enzyme, and an acetate ion
Names used: CPB

Akparov, V.; Timofeev, V.; Khaliullin, I.; Svedas, V.; Kuranova, I. Structure of the carboxypeptidase B complex with N-sulfamoyl-L-phenylalanine - a transition state analog of non-specific substrate (2018), J. Biomol. Struct. Dyn., 36, 956-965 .
Organisms: Sus scrofa
Protein: CPB1 (P09955)
Substrates and products: Ser207, Gly253, Tyr248, and Asp255 residues play major role in the substrate recognition by S1-subsite
Source tissue: pancreas
Crystal structure: structure of the complex of the enzyme with a transition state analog N-sulfamoyl-L-phenylalanine solved at 1.74 A. Crystals of the enzyme/N-sulfamoyl-L-phenylalanine complex are grown in a capillary in microgravity using the counter-diffusion technique
Application: pharmacology (carboxypeptidase B is commonly used in the industrial insulin production and as a template for drug design)
Names used: CPB

Leung, L.L.K.; Morser, J. Carboxypeptidase B2 and carboxypeptidase N in the crosstalk between coagulation, thrombosis, inflammation, and innate immunity (2018), J. Thromb. Haemost., 16, 1474-1486 .
Organisms: Mus musculus
Inhibitors (-): DL-mercaptomethyl-3-guanidinoethylthiopropanoic acid; EDTA
Function: malfunction (among mice genetically deficient in either carboxypeptidase B2 (Cpb2) or carboxypeptidase N (Cpn), in a model of hemolytic-uremic syndrome, Cpb2-/- mice have the worst disease, followed by Cpn-/- mice, with wild-type mice being the most protected. This model is driven by C5a, and shows that carboxypeptidase B2 is important in inactivating C5a. Cpn-/- mice are generated by disruption of Cpn1. When mice are challenged acutely with cobra venom factor, the reverse phenotype is observed. Cpn-/- mice have markedly worse disease than Cpb2-/- mice, and wild-type mice are resistant); the enzyme is constitutively active; physiological function (the enzyme delays fibrinolysis. CPB2 is important in inactivating C5a); physiological function (the enzyme removes C-terminal basic amino acids from bioactive peptides and proteins, thereby inactivating them)
Subunits: tetramer
Names used: carboxypeptidase B2; CPB2